Pathway figure: SARS-CoV2 life cycle in host cells
Paper: CRISPR systems: Novel approaches for detection and combating COVID-19. Fatemeh Safari, et al. Virus Res. 2021 Mar;294:198282-198282. PMC7832022, F1

Caption: The SARS-CoV2 life cycle in host cells. SARS-CoV 2 starts its life cycle by biding the S protein to the ACE2 receptor. After receptor binding, the endosomal pathway facilitates the viral envelope fusion with the cell membrane. Subsequently, the SARS-CoV 2 RNA releases into the host cell. The translation of genome RNA resulted in the production of viral replicase polyproteins (pp1a and 1ab). Simultaneously, polymerase produces a series of subgenomic mRNAs by transcription, which are finally translated into the relevant viral proteins. Genomic RNA and viral proteins are subsequently assembled into virions. These virions are budding from Golgi complex and then are transported via vesicles and released out of the cell.
